Pathway figure: Different metabolic responses to PI3K inhibition in NSCLC cells harboring wild-type and G12C mutant KRAS
Paper: Different metabolic responses to PI3K inhibition in NSCLC cells harboring wild-type and G12C mutant KRAS. Elisa Caiola, et al. Oncotarget. 2016 Aug 9;7(32):51462-51472. PMC5239488, Figure 6

Caption: Schematic diagram depicting the most representative KRAS/PI3K/AKT/mTOR signaling pathway and its connection to cellular metabolism. Dashed lines refers to complex connections not detailed for clarity. Colored boxes refer to metabolites (circle)/proteins (rectangle) measured in this study. Arrows indicate metabolite/protein whose level is increased/decreased after PI3K inhibitor treatment compared to untreated conditions in G12C (red) and WT (blue) KRAS clones compare to untreated conditions. Equal (=) sign indicates metabolite/protein whose level does not change after PI3K inhibitor treatment in G12C (red) and WT (blue) KRAS clones compare to untreated conditions.
